Regulon: FabR regulon
Organism: Pseudoalteromonas atlantica T6c
Source: RegPrecise 3
Regulator type: Transcription factor
Regulation mode: repressor
Size: 4 genes in 4 operons
Method: comparative genomics reconstruction; positions are relative to the first gene's start codon
Biological process: Fatty acid biosynthesis
Effector: Unsaturated acyl-ACP; Unsaturated acyl-CoA
Regulator family: TetR
Regulator locus tag: Patl_4031
Regulog: FabR - Alteromonadales

Regulated operons:
- OLE1. Site: AGCGTACAAGTGTAAGCT at -40 (score 6.3). Genes: OLE1 (Patl_4032): Fatty acid desaturase (EC 1.14.19.1).
- fabR. Site: AGCTTACACTTGTACGCT at -137 (score 6.3). Genes: fabR (Patl_4031): Unsaturated fatty acid biosythesis repressor FabR, TetR family.
- fabA. Site: AGCGTACAACTGTTCGCT at -54 (score 6.1). Genes: fabA (Patl_2009): 3-hydroxydecanoyl-[acyl-carrier-protein] dehydratase (EC 4.2.1.60).
- hyIII. Site: AGTGTACAAGTGTTCGCT at -62 (score 5.6). Genes: hyIII (Patl_3595): COG1272: Predicted membrane protein hemolysin III homolog.
